# HNRNP arginine N-methyltransferase (HMT1, YBR034C, UniProt P38074); also called Protein ODP1

Organism: Saccharomyces cerevisiae S288C
EC: 2.1.1.319
General function: Involved in protein methyltransferase activity
Specific function: Methylates arginines in a variety of RNA-binding proteins. Methylates NOP3. Can catalyze both the mono- and asymmetric dimethylation

## Reactions
L-Histidine + S-Adenosylmethionine => S-Adenosylhomocysteine + N(pros)-methyl-L-histidine + hydron

## Metabolites
S-Adenosylhomocysteine; L-Histidine; S-Adenosyl-L-methionine; N(pros)-methyl-L-histidine; hydron

## Gene Ontology
Component: cytoplasm; cell part; intracellular part
Function: protein methyltransferase activity; catalytic activity; transferase activity; transferase activity, transferring one-carbon groups; methyltransferase activity
Process: post-translational protein modification; protein amino acid alkylation; protein amino acid methylation; metabolic process; macromolecule metabolic process; macromolecule modification; protein modification process

## References
PMID 8091864, PMID 7813418, PMID 17322287, PMID 7896706, PMID 8647869, PMID 14562106, PMID 11101900